MNXR169496: reaction in the MetaNetX namespace

Reaction: L-cysteinyl-[PqsC protein] (MNXM1090491) + 1-(2-aminophenyl)decane-1,3-dione (MNXM1368562) + CO2 (MNXM13) = S-octanoyl-L-cysteinyl-[PqsC protein] (MNXM1090492) + (2-aminobenzoyl)acetate (MNXM162517)
Not balanced or not checked.
Compounds:
- L-cysteinyl-[PqsC protein] (MNXM1090491; rheaG:12661)
- 1-(2-aminophenyl)decane-1,3-dione (MNXM1368562; chebi:133039), C16H23NO2, charge 0, SMILES CCCCCCCC(=O)CC(=O)C1=C(N)C=CC=C1
- CO2 (MNXM13; chebi:16526), CO2, charge 0, SMILES O=C=O
- S-octanoyl-L-cysteinyl-[PqsC protein] (MNXM1090492; rheaG:12662)
- (2-aminobenzoyl)acetate (MNXM162517; chebi:131446), C9H8NO3, charge -1, SMILES NC1=C(C(=O)CC(=O)[O-])C=CC=C1

The same reaction in each source database:
- Rhea 50404: S-octanoyl-L-cysteinyl-[PqsC protein] + (2-aminobenzoyl)acetate + H(+) = L-cysteinyl-[PqsC protein] + 1-(2-aminophenyl)decane-1,3-dione + CO2
